sbmC
Escherichia coli K-12 MG1655, RegulonDB 14.5

Location: 2080789-2081262, reverse strand
Promoter sequences: the transcription start is the capital letter

Genes in order:
1. sbmC (b2009): DNA gyrase inhibitor

Transcription units:
- sbmC, from promoter sbmCp1, start -63 from sbmC, sequence cctgacctttcttttgcagcagactggcaggagtgcgagtctgctcgcataatcaacactCattccttgtggttttaattt. Weak evidence.
- sbmC, from promoter sbmCp2, start -41 from sbmC, sequence actggcaggagtgcgagtctgctcgcataatcaacactcattccttgtggttttaattttGcaactatactgtatataaaa; activated by CRP-cyclic-AMP; repressed by LexA. Weak evidence.
